Sclerosteosis
KEGG disease H00486
Category: Congenital malformation

Sclerosteosis is rare sclerosing bone dysplasias inherited in an autosomal recessive manner. The main clinical features are enlargement of the jaw and facial bones, which can lead to secondary findings such as facial distortion, increased intracranial pressure often resulting in headaches, and entrapment of the cranial nerves. Other findings include syndactyly and tall stature. This disease is due to loss-of-function mutations in the SOST gene, a protein that binds to LRP5/6 and antagonizes Wnt signaling. Recently, mutations in the LRP4 gene, coding for a Wnt signaling coreceptor, have been found in patients with sclerosteosis.

[Genes]
- (SOST1) SOST (sclerostin)
- (SOST2) LRP4 (LDL receptor related protein 4)

[Pathways]
- Wnt signaling pathway (hsa04310)

[Networks]
- WNT signaling (nt06505)

[Classification]
- Human diseases in ICD-11 classification > 20 Developmental anomalies > Multiple developmental anomalies or syndromes > LD24  Syndromes with skeletal anomalies as a major feature
- Pathway-based classification of diseases > Signal transduction > nt06505  WNT signaling

[Cross-references]
- ICD-11: LD24.1Y
- MeSH: C537525
- OMIM: 269500 614305

[References]
- Mason JJ and Williams BO. SOST and DKK: Antagonists of LRP Family Signaling as Targets for Treating Bone Disease. J Osteoporos 2010:460120 (2010) doi:10.4061/2010/460120
- Moester MJ et al. Sclerostin: current knowledge and future perspectives. Calcif Tissue Int 87:99-107 (2010) PMID:20473488 [SOST1]
- Fijalkowski I et al. A Novel Domain-Specific Mutation in a Sclerosteosis Patient Suggests a Role of LRP4 as an Anchor for Sclerostin in Human Bone. J Bone Miner Res 31:874-81 (2016) PMID:26751728 [SOST2]
